Relations of Homo sapiens DNAJA3 in Comparative Toxicogenomics Database, through Pathway Commons
This database curates links between chemicals and genes. Its gene-to-gene pairs are inferred by rule, often only because both genes are linked to the same chemical, so the cited papers may not show a direct effect.

DNAJA3 has its state changed by ADIPOQ [PMID 19081562, 27156127]; AKR1C3 [PMID 19010312, 20036328, 27156127]; BMP15 [PMID 22366471, 27156127]; BMP2 [PMID 23313114, 27156127]; CGA [PMID 19501113, 20378682, 22451503, 27156127]; CGB3 [PMID 8263139, 18191855, 19368227, 20130263, 22429990, 22461451 and 2 more]; CGB5 [PMID 8263139, 18191855, 19368227, 20130263, 22429990, 22461451 and 2 more]; CGB8 [PMID 8263139, 18191855, 19368227, 20130263, 22429990, 22461451 and 2 more]; COMT [PMID 15288375, 27156127]; CYP19A1 [PMID 9435150, 16024248, 16030167, 16054388, 16569475, 21259292 and 4 more]; CYP1A1 [PMID 27156127, 31374317]; CYP2C19 [PMID 9714305, 27156127]; ESR1 [PMID 16061840, 27156127]; ESRRA [PMID 20351196, 27156127]; FGF8 [PMID 27156127]; FGF9 [PMID 22798350, 27156127]; FSHB [PMID 8263139, 17028438, 18535249, 19081562, 19501113, 22067323 and 12 more]; GDF9 [PMID 22366471, 27156127]; HSD17B1 [PMID 16054388, 18855374, 27156127]; HSD17B12 [PMID 16166196, 17280614, 17641292, 27156127]; HSD17B2 [PMID 16054388, 27156127]; HSD17B4 [PMID 16054388, 27156127]; HSD17B7 [PMID 16054388, 27156127]; IGF1 [PMID 17656051, 19081562, 21239528, 21315524, 22798350, 23152920 and 2 more]; IGF2 [PMID 24055520, 27156127].
DNAJA3 has its state changed by LHB [PMID 8263139, 19394185, 23433069, 27156127]; NAMPT [PMID 23315983, 27156127]; PRL [PMID 2943108, 12650681, 27156127]; SULT1E1 [PMID 27156127]; TGFB1 [PMID 18635743, 27156127]; TNF [PMID 16030167, 27156127].
DNAJA3 is affected by 17beta-estradiol [PMID 27156127, 31614463]; 2-methylcholine [PMID 21179406]; 4,4'-sulfonyldiphenol [PMID 31945527]; Cuprizon [PMID 34122009]; Delta(9)-tetrahydrocannabinol [PMID 29691375]; Gold [PMID 28433809]; Selenium [PMID 19244175]; Vitamin E [PMID 19244175]; acrolein [PMID 32699268]; aflatoxin B1 [PMID 30157460]; all-trans-retinoic acid [PMID 33167477]; alpha-pinene [PMID 32699268]; atrazine [PMID 22378314]; benzo[a]pyrene diol epoxide I [PMID 19150397]; bisphenol A [PMID 30903817]; carbamazepine [PMID 24752500]; clozapine [PMID 34122009]; copper(II) sulfate [PMID 19549813]; cylindrospermopsin [PMID 24921660]; diclofenac [PMID 24752500]; hydralazine [PMID 17183730]; isotretinoin [PMID 20436886]; ivermectin [PMID 32959892]; lead(0) [PMID 19921347]; ouabain [PMID 28795476].
DNAJA3 is affected by ozone [PMID 32699268]; paracetamol [PMID 25704631]; perfluorononanoic acid [PMID 32588087]; poly(ethylene imine) [PMID 28433809]; sunitinib [PMID 31533062]; thapsigargin [PMID 22378314]; tunicamycin [PMID 22378314]; urethane [PMID 28818685]; valproic acid [PMID 17183730, 29154799]; volatile organic compound [PMID 32699268].
DNAJA3 is in a complex with ESR1.